Candidate Homo sapiens genes, from OCR of the figure and alias matching: PIK3CA, PIK3CB, PIK3CD, PIK3CG, PIK3R3, PIK3R4, PIK3R5, PIK3R6, PIK3R1, PIK3R2, AKT1, AKT2, AKT3, MTOR, RPTOR, DEPP1, GOPC

Caption: Schematic of mitigating renal fibrosis mechanism of NL-SDT. ROS-dependent activation of autophagy through the PI3K-AKT-mTORC1 signaling pathway is induced by NL-SDT, which reduces the transition from renal tubular epithelial cells to mesenchymal cells
Paper: Non-lethal sonodynamic therapy mitigates hypertensive renal fibrosis through the PI3K/AKT/mTORC1-autophagy pathway. DanDan Liu, et al. Sci Rep. 2025;15(NA). PMC11802789, F8
Pathway figure: Mitigating renal fibrosis mechanism of NL-SDT
